momilactone A biosynthesis

Organisms with evidence: Oryza sativa, Oryza sativa, Oryza sativa
Source: PlantCyc 17.0

Reaction steps:
1. (-)-9β-pimara-7,15-diene + dioxygen + a reduced [NADPH-hemoprotein reductase] => (-)-9β-pimara-7,15-dien-19-ol + an oxidized [NADPH-hemoprotein reductase] + H2O (RXN-12880)
   enzyme: enzyme, encoded by Seita.2G145800
   enzyme: cytochrome P450 dependent 9β-pimara-7,15-diene monooxygenase [Oryza sativa], encoded by CYP99A3; activated by (-)-jasmonate; evidence: PMID 21175892, 17872948. Note: Utilizing the recoded and N-terminally modified gene of CYP999A3 from Oryza sativa and expressing the rCYP99A3 in E. coli the molecular function of the cytochrome P450 dependent CYP99A3 as a 9β-pimara-7,15-diene oxidase has been demonstrated. CYP99A3 catalyzes the sequential oxidation of the C-19 methyl group of (-)-9β-pimara-7,15-diene to yield (-)-9β-pimara-7,15-dien-19-oate. Those oxidation steps include the transient formation of an diterpenoid alcohol ((-)-9β-pimara-7,15-dien-19-ol), an diterpenoid aldehyde ((-)-9β-pimara-7,15-dien-19-al) and finally the diterpenoid carboxylic acid |(-)-9β-pimara-7,15-dien-19-oate), considered an early intermediate in the momilactone A synthesis which is supported by its natural occurrence in Oryza sativa. In addition, the C19 transformation appears to be a requirement towards the formation of the 19,6-γ-lactone ring which not only finalizes the core structure of styrene but is also eponymous for the compound. The involvement of CYP99A3 had already been indicated by the strong suppression of momilactone biosynthesis when CYP99A3 was knocked-out in Oryza sativa. CYP99A3 was also able to catalyze the same oxidation sequence with 9β-stemod-13(17)-ene to form 9β-stemod-13(17)-en-19-oate via 9β-stemod-13(17)-en-19-ol and 9β-stemod-13(17)-en-19-al. Although those compounds have not yet been identified in Oryza it might provide indication towards the metabolic fate of the ambiguous 9β-stemod-13(17)-ene.
2. (-)-9β-pimara-7,15-dien-19-ol + dioxygen + a reduced [NADPH-hemoprotein reductase] => (-)-9β-pimara-7,15-dien-19-al + an oxidized [NADPH-hemoprotein reductase] + H2O (RXN-12881)
   enzyme: cytochrome P450 dependent 9β-pimara-7,15-dien-19-ol monooxygenase [Oryza sativa], encoded by CYP99A3; activated by (-)-jasmonate; evidence: PMID 21175892, 17872948. Note: Utilizing the recoded and N-terminally modified gene of CYP999A3 from Oryza sativa and expressing the rCYP99A3 in E. coli the molecular function of the cytochrome P450 dependent CYP99A3 as a 9β-pimara-7,15-diene oxidase has been demonstrated. CYP99A3 catalyzes the sequential oxidation of the C-19 methyl group of (-)-9β-pimara-7,15-diene to yield (-)-9β-pimara-7,15-dien-19-oate. Those oxidation steps include the transient formation of an diterpenoid alcohol ((-)-9β-pimara-7,15-dien-19-ol), an diterpenoid aldehyde ((-)-9β-pimara-7,15-dien-19-al) and finally the diterpenoid carboxylic acid |(-)-9β-pimara-7,15-dien-19-oate), considered an early intermediate in the momilactone A synthesis which is supported by its natural occurrence in Oryza sativa. In addition, the C19 transformation appears to be a requirement towards the formation of the 19,6-γ-lactone ring which not only finalizes the core structure of styrene but is also eponymous for the compound. The involvement of CYP99A3 had already been indicated by the strong suppression of momilactone biosynthesis when CYP99A3 was knocked-out in Oryza sativa. CYP99A3 was also able to catalyze the same oxidation sequence with 9β-stemod-13(17)-ene to form 9β-stemod-13(17)-en-19-oate via 9β-stemod-13(17)-en-19-ol and 9β-stemod-13(17)-en-19-al. Although those compounds have not yet been identified in Oryza it might provide indication towards the metabolic fate of the ambiguous 9β-stemod-13(17)-ene.
3. (-)-9β-pimara-7,15-dien-19-al + dioxygen + a reduced [NADPH-hemoprotein reductase] => (-)-9β-pimara-7,15-dien-19-oate + an oxidized [NADPH-hemoprotein reductase] + H2O + H+ (RXN-12882)
   enzyme: cytochrome P450 dependent 9β-pimara-7,15-dien-19-al monooxygenase [Oryza sativa], encoded by CYP99A3; activated by (-)-jasmonate; evidence: PMID 21175892, 17872948. Note: Utilizing the recoded and N-terminally modified gene of CYP999A3 from Oryza sativa and expressing the rCYP99A3 in E. coli the molecular function of the cytochrome P450 dependent CYP99A3 as a 9β-pimara-7,15-diene oxidase has been demonstrated. CYP99A3 catalyzes the sequential oxidation of the C-19 methyl group of (-)-9β-pimara-7,15-diene to yield (-)-9β-pimara-7,15-dien-19-oate. Those oxidation steps include the transient formation of an diterpenoid alcohol ((-)-9β-pimara-7,15-dien-19-ol), an diterpenoid aldehyde ((-)-9β-pimara-7,15-dien-19-al) and finally the diterpenoid carboxylic acid |(-)-9β-pimara-7,15-dien-19-oate), considered an early intermediate in the momilactone A synthesis which is supported by its natural occurrence in Oryza sativa. In addition, the C19 transformation appears to be a requirement towards the formation of the 19,6-γ-lactone ring which not only finalizes the core structure of styrene but is also eponymous for the compound. The involvement of CYP99A3 had already been indicated by the strong suppression of momilactone biosynthesis when CYP99A3 was knocked-out in Oryza sativa. CYP99A3 was also able to catalyze the same oxidation sequence with 9β-stemod-13(17)-ene to form 9β-stemod-13(17)-en-19-oate via 9β-stemod-13(17)-en-19-ol and 9β-stemod-13(17)-en-19-al. Although those compounds have not yet been identified in Oryza it might provide indication towards the metabolic fate of the ambiguous 9β-stemod-13(17)-ene.
4. (-)-9β-pimara-7,15-dien-19-oate => 3β-hydroxy-9β-pimara-7,15-diene-19,6β-olide (RXN-15399)
   no enzyme is linked to this step in the database
5. (-)-9β-pimara-7,15-diene + a reduced [NADPH-hemoprotein reductase] + dioxygen => 6β-hydroxy-syn-pimaradiene + an oxidized [NADPH-hemoprotein reductase] + H2O (EC 1.14.14; RXN-15452)
   enzyme: syn-pimaradiene 6β-hydroxylase [Oryza sativa], encoded by CYP76M8; activated by (-)-methyl jasmonate; evidence: PMID 22215681, 23795884. Note: The cDNA for a diterpene olefin 7-hydroxylase from Oryza sativa has been codon optimized and N-terminally modified and expressed in E. coli. The cytochrome P450 dependent monooxygenase (CYP67M8) is a promiscuous enzyme capable of hydroxylating precursor intermediates potentially involved in phytocassanes biosynthesis, shared reactions, momilactone A biosynthesis and oryzalexin D and E biosynthesis. It has been demonstrated that CYP76M8 catalyzed the 11α-hydroxylation of ent-cassa-12,15-diene to form ent-11β-hydroxycassa-12,15-diene, the 6β-hydroxylation of (-)-9β-pimara-7,15-diene yielding 6β-hydroxy-syn-pimaradiene and the conversions of ent-sandaracopimaradiene and ent-sandaracopimaradien-3β-ol on C7β to generate 7β-hydroxy-ent-sandaracopimaradiene and oryzalexin D, respectively. The involvement of CYP76M8 in the above mentioned diterpene phytoalexin pathways was demonstrated in vivo through RNAi mediated knock-out of CYP76M8 which lead to decreased amounts of phytocassanes and momilactones. The role of CYP76M8 in oryzalexin D and E biosynthesis and the likely reaction sequence was demonstrated in more detailed biochemical assays by co-expression with the cytochrome P450 dependent diterpene olefin hydroxylase (CYP701A8) in an modular metabolic engineered system in E. coli. It could be shown that CYP76M8 prefers the 3α-olefin intermediate ent-sandaracopimaradien-3β-ol which is readily converted to oryzalexin D and has a 33fold higher catalytic efficiency than with ent-sandaracopimaradiene.
6. 6β-hydroxy-syn-pimaradiene => 3β-hydroxy-9β-pimara-7,15-diene-19,6β-olide (RXN-15453)
   no enzyme is linked to this step in the database
7. 3β-hydroxy-9β-pimara-7,15-diene-19,6β-olide + NAD(P)+ => momilactone A + NAD(P)H + H+ (EC 1.1.1.295; RXN-9290)
   enzyme: momilactone-A synthase [Oryza sativa], encoded by OsMAS; evidence: PMID 12005050, 17872948. Note: Momilactone A, a major rice diterpene phytoalexin, can be synthesized by dehydrogenation at the 3-position of 3β-hydroxy-9β-pimara-7,15-diene-19,6β-olide in rice leaves. The enzyme responsible for this reaction, momilactone A synthase, has been characterized in an unpure form in a soluble protein fraction prepared from UV-irradiated rice leaves. The enzyme required either NAD+ or NADP+ as a hydrogen acceptor, but was more active with NAD+.. This enzymatic activity reached a maximum 48 hr after UV-irradiation. No dehydrogenase activity was induced in detached rice leaves which had not been UV irradiated. In addition, the recombinant expressed and purified protein was demonstrated to carry out the dehydrogenation of oryzalexin D and oryzalexin A at the 3-position yielding oryzalexin B and oryzalexin C, respectively. It has been suggested that 3β-hydroxy-9β-pimara-7,15-diene-19,6β-olide is involved in other phytolexin biosynthesis outside of the momilactone gene cluster located on chromosome 4. The gene encoding the enzyme, OsMAS, was found by its proximity to other genes involved in momilactone A biosythesis. When the gene was expressed in Escherichia coli, an enzymatic assay of cell extracts prepared from the heteologous host verified the conversion of 3β-hydroxy-9β-pimara-7,15-diene-19,6β-olide into momilactone A.
   follows step 4

Genes (4): Seita.2G145800, CYP99A3, CYP76M8, OsMAS

Identifier: PWY-7477
Pathway class: Terpenoid Phytoalexin Biosynthesis
Linked pathways: (-)-9β-pimara-7,15-diene -> diterpene phytoalexins precursors biosynthesis
Expected taxonomic range: Embryophyta
References: PMID 16956633, 12126415, 18071239, 19820317, 19662496, 20921179, 18216259, 20615111, 15341631, 15542489, 17141283, 19635799, 17498837, 18045629, 12226190, 15077625, 12081533, 12809715, 21758010, 21175892, 22215681, 17872948, 21620514, 19232772

Summary:
Rice (Oryza sativa) is capable of producing a broad scope of about 15 different types of antimicrobial compounds in response to pathogenic attacks, for instance by the rice blast fungus Magnaporthe oryzae [PMID 16956633, 20615111]. Apart from the flavanone (S)-sakuranetin (see sakuranetin biosynthesis) all other phytoalexins formed in rice are diterpenoids such as momilactones (this pathway), phytocassanes (see phytocassanes biosynthesis, shared reactions), oryzalide (see oryzalide A biosynthesis) and oryzalexine (see oryzalexin D and E biosynthesis, oryzalexin A, B, and C biosynthesis, oryzalexin S). The latter belong to the labdane-related diterpenoids which basic formation is realized by bicyclyzation of geranylgeranyl diphosphate catalyzed by copalyl/labdadienyl diphosphate synthases (CPS) [PMID 15341631, 15542489]. The further cyclization/rearrangement of the resulting 9α-copalyl diphosphate or (-)-ent-copalyl diphosphate are carried out by proteins of the kaurene synthase like (KSL) type (see diterpene phytoalexins precursors biosynthesis) [PMID 17141283] to form the various olefins which give rise to the above mentioned diterpenoid phytoalexin subclasses. In contrast to microbes where gene clusters of co-regulated genes referred to as operons are a common feature in their genetic makeup [PMID 18216259] higher plants are rather known for the disparate distribution of unlinked genes in their genomes [PMID 19662496]. However, the discovery of physically linked groups of genes which are functionally connected and coregulated are an emerging theme in plant metabolism [PMID 20921179]. So far only a few of those gene clusters have been reported such as for the biosynthesis of benzoxazinoids in maize (see DIBOA-glucoside biosynthesis), the triterpenoids avenacins in oat (see avenacin A-1 biosynthesis, avenacin A-2 biosynthesis) and thalianol in Arabidopsis (see thalianol and derivatives biosynthesis) and the various diterpenoid phytoalexin classes in rice (this pathway, oryzalexin D and E biosynthesis, oryzalide A biosynthesis, phytocassanes biosynthesis, shared reactions) which originate from biosynthetic gene clusters on chromosome 2 and 4 [PMID 19662496]. According to their function as defense compounds against pathogen attacks the momilactones biosynthesis is inducible by various chemical and environmental factors such as the elicitors chitin oligosaccharide [PMID 19635799], cholate [PMID 18045629] and UV [PMID 17498837] and is also triggered by the plant hormone (-)-jasmonate [PMID 12226190]. Besides their role as phytoalexins momilactone A and momilactone B have been recognized as allelochemicals [PMID 15077625] involved in fending off the invasion of neighboring plants such as Lepidium sativum (cress) and Lactuca sativa (lettuce) [PMID 12809715, 12081533], Echinochloa crus-galli (barnyardgrass) [PMID 21758010] and Alisma plantago-aquatica (mad-dog weed, common water plantain). Momilactones have first been discovered in rice, characterized as growth inhibitors and structural elucidated and are one of the few natural diterpenoid phytoalexins for which a total synthesis in the laboratory has been achieved [PMID 12126415]. Although all of the diterpenoid phytoalexis observed in rice seem rather specific and appear to be restricted to the plant family Poaceae exceptions occur which indicate a broader distribution of these compounds within the realm of plants. Besides in rice momilactone A and momilactone B have been reported in the bryophytes, i.e. the moss Hypnum plumaeforme [PMID 18071239] where they are secreted in the environment proposed to act as phytoalexins and allelopathic agents to ensure pure and healthy colonies of the moss [PMID 19820317]. The occurrence of both mamilactones in the taxonomically distant moss has been discussed as a convergent or parallel evolution event reinforcing the defense system of the respective plants [PMID 21620514]. As observed in rice (-)-jasmonate also induces the biosynthesis of momilactones in Hypnum plumaeforme indicating that the formation of momilactones relates to biotic and abiotic stressors to which the moss might be exposed [PMID 19232772]. The momilactone A biosynthesis pathway and its reaction sequence is only partially known. The function of the cytochrome P450 dependend syn-pimaradiene oxidase (CYP99A3) catalyzing the formation of the momilactone intermediate (-)-9β-pimara-7,15-dien-19-oate has been determined, its encoding gene identified and the biochemistry of the reaction characterized. The observed transformation on C19 from a methyl to a carboxylic acid is one of the structural features of momilactone A [PMID 21175892] and the enzyme has been shown to be part of the momilactone biosynthetic gene cluster [PMID 17872948]. In order to complete the eponymous 19,6-γ-lactone ring of momilactone A the C6β-position must be hydroxylated which has been demonstrated with a multifunctional cytochrome P450 dependent 6-hydroxylase which utilized (-)-9β-pimara-7,15-diene yielding 6β-hydroxy-syn-pimaradiene [PMID 22215681]. However, it remains to be corroborated if this enzyme is involved at all and if so at what point of the biosynthetic sequence the 6β-hydroxylation occurs. The last step of the momilactone A formation is realized by the momilactone A synthase which catalyzes the ketonization of the hydroxyl group at C3 [PMID 17872948].
